Regulon: Purine regulon
Species: Bacillus cereus ATCC 14579
Database: RegPrecise 3
Biological process: Purine metabolism
Effector: Adenine; Guanine
Regulator family: RF00167
Regulog: Purine - Bacillales
Regulator type: RNA regulatory element
Size: 20 genes in 6 operons
Method: comparative genomics reconstruction; positions are relative to the first gene's start codon

Regulated operons:
Operon xpt-pbuX
  Element: AATAAATAGTTAGCT... at -209 (score 90.8)
  xpt (BC1569): Xanthine phosphoribosyltransferase (EC 2.4.2.22)
  pbuX (BC1570): Xanthine permease
Operon pbuG
  Element: AAAAGTGAATATTAT... at -231 (score 84.7)
  pbuG (BC0297): Hypoxanthine/guanine permease PbuG
Operon guaA
  Element: GATAATATAAAACGA... at -256 (score 84.4)
  guaA (BC0296): GMP synthase [glutamine-hydrolyzing] (EC 6.3.5.2)
Operon ymfC-yufN-yufO
  Element: ACTTCGAAAAGAATC... at -335 (score 79.2)
  ymfC (BC3792): Transcriptional regulator, GntR family
  yufN (BC3791): Predicted nucloside ABC transport system, substrate-binding component
  yufO (BC3790): Predicted nucleoside ABC transport system, ATP-binding protein
Operon purE-purK-purB-purC-purS-purQ-purL-purF-purM-purN-purH-purD
  Element: GAAACAATAATATAA... at -211 (score 84.8)
  purE (BC0323): Phosphoribosylaminoimidazole carboxylase catalytic subunit (EC 4.1.1.21)
  purK (BC0324): Phosphoribosylaminoimidazole carboxylase ATPase subunit (EC 4.1.1.21)
  purB (BC0325): Adenylosuccinate lyase (EC 4.3.2.2)
  purC (BC0326): Phosphoribosylaminoimidazole-succinocarboxamide synthase (EC 6.3.2.6)
  purS (BC0327): Phosphoribosylformylglycinamidine synthase, PurS subunit (EC 6.3.5.3)
  purQ (BC0328): Phosphoribosylformylglycinamidine synthase, glutamine amidotransferase subunit (EC 6.3.5.3)
  purL (BC0329): Phosphoribosylformylglycinamidine synthase, synthetase subunit (EC 6.3.5.3)
  purF (BC0330): Amidophosphoribosyltransferase (EC 2.4.2.14)
  purM (BC0331): Phosphoribosylformylglycinamidine cyclo-ligase (EC 6.3.3.1)
  purN (BC0332): Phosphoribosylglycinamide formyltransferase (EC 2.1.2.2)
  purH (BC0333): IMP cyclohydrolase (EC 3.5.4.10) / Phosphoribosylaminoimidazolecarboxamide formyltransferase (EC 2.1.2.3)
  purD (BC0334): Phosphoribosylamine--glycine ligase (EC 6.3.4.13)
Operon nupG
  Element: TTTAATACGGACGAT... at -305 (score 81.6)
  nupG (BC0363): Nucleoside permease NupG
